Pathway: ubiquinone biosynthesis
Organism: Drosophila simulans (Fruit fly)

Class: Cofactor biosynthesis

Member: Ubiquinone biosynthesis protein COQ4 homolog, mitochondrial, gene GD12405, UniProt B4QNU8, EC 4.1.1.130
  a 4-hydroxy-3-methoxy-5-(all-trans-polyprenyl)benzoate + H(+) = a 2-methoxy-6-(all-trans-polyprenyl)phenol + CO2 [RHEA:81179]
  Cofactors: Zn(2+)
  Location: Mitochondrion inner membrane; Peripheral membrane protein; Matrix side
  Function: Lyase that catalyzes the C1-decarboxylation of 4-hydroxy-3-methoxy-5-(all-trans-polyprenyl)benzoic acid into 2-methoxy-6-(all-trans-polyprenyl)phenol during ubiquinone biosynthesis.
  Evidence for the pathway: by sequence model
